Uhrf2 (MGI:MGI:1923718)
GO-CAM causal activity model. Organism: Mus musculus.

Annotated activities:
- Uhrf2 has ubiquitin protein ligase activity [sequence orthology: PMID 14741369]